Causal activity model. Organism: Danio rerio.

1. activity of htt [PMID 31682806]
   is causally upstream of or within developmental growth [PMID 31682806]

Gene products: htt

Model: growth enabled by htt (D.rerio)